MNXR197446: 6,3-dihydroxy-2-pyridinone hydrolase

Reaction: 2-oxoglutaramate (MNXM1091725) + H(+) (MNXM1) = 2,3,6-Trihydroxypyridine (MNXM1364774) + H2O (WATER)
Mass and charge balanced.
Compounds:
- 2-oxoglutaramate (MNXM1091725; chebi:16769), C5H6NO4, charge -1, SMILES NC(=O)CCC(=O)C(=O)[O-]
- H(+) (MNXM1; mnx:PROTON), H, charge 1, SMILES [H+]
- 2,3,6-Trihydroxypyridine (MNXM1364774; seedM:cpd02185), C5H5NO3, charge 0, SMILES O=C1CC=C(O)C(=O)N1
- H2O (WATER; mnx:WATER), H2O, charge 0, SMILES [H]O[H]

The same reaction in each source database:
- ModelSEED rxn23360 (6,3-dihydroxy-2-pyridinone hydrolase; RXN-13071.c): H2O + 2,3,6-Trihydroxypyridine = H+ + 2-Oxoglutaramate
